Paraoxon
Gallotia galloti, Comparative Toxicogenomics Database, MeSH D010261

Paraoxon results in decreased activity of protein:
- BCHE (PMID 12558160)

Interactions in context:
- Paraoxon results in increased phosphorylation of and results in decreased activity of BCHE protein (PMID 12389909)
- pralidoxime inhibits the reaction [Paraoxon results in decreased activity of BCHE protein] (PMID 12558160)
